Pathway: L-threonine biosynthesis
Organism: Bradyrhizobium sp. (strain BTAi1 / ATCC BAA-1182)

Class: Amino-acid biosynthesis

Sub-pathway: L-threonine from L-aspartate
Step 4 of 5: Homoserine kinase, gene thrB (BBta_0949), UniProt A5EAL1, EC 2.7.1.39
  L-homoserine + ATP = O-phospho-L-homoserine + ADP + H(+) [RHEA:13985]
  Evidence for the pathway: by sequence model
